Isopentenyl diphosphate biosynthesis via DXP pathway in Actinobacillus pleuropneumoniae serotype 7 (strain AP76)

Class: Isoprenoid biosynthesis

Sub-pathway: isopentenyl diphosphate from 1-deoxy-D-xylulose 5-phosphate
Step 2 of 6: 2-C-methyl-D-erythritol 4-phosphate cytidylyltransferase, gene ispD (APP7_0861), UniProt B3H1E1, EC 2.7.7.60
  2-C-methyl-D-erythritol 4-phosphate + CTP + H(+) = 4-CDP-2-C-methyl-D-erythritol + diphosphate [RHEA:13429]
  Function: Catalyzes the formation of 4-diphosphocytidyl-2-C-methyl-D-erythritol from CTP and 2-C-methyl-D-erythritol 4-phosphate (MEP).
  Evidence for the pathway: by sequence model
Step 3 of 6: 4-diphosphocytidyl-2-C-methyl-D-erythritol kinase, gene ispE (APP7_0837), UniProt B3H1B7, EC 2.7.1.148
  4-CDP-2-C-methyl-D-erythritol + ATP = 4-CDP-2-C-methyl-D-erythritol 2-phosphate + ADP + H(+) [RHEA:18437]
  Evidence for the pathway: by sequence model
Step 4 of 6: 2-C-methyl-D-erythritol 2,4-cyclodiphosphate synthase, gene ispF (APP7_0862), UniProt B3H1E2, EC 4.6.1.12
  4-CDP-2-C-methyl-D-erythritol 2-phosphate = 2-C-methyl-D-erythritol 2,4-cyclic diphosphate + CMP [RHEA:23864]
  Cofactors: a divalent metal cation
  Evidence for the pathway: by sequence model
Step 5 of 6: 4-hydroxy-3-methylbut-2-en-1-yl diphosphate synthase (flavodoxin), gene ispG (APP7_1235), UniProt B3GY64, EC 1.17.7.3
  (2E)-4-hydroxy-3-methylbut-2-enyl diphosphate + oxidized [flavodoxin] + H2O + 2 H(+) = 2-C-methyl-D-erythritol 2,4-cyclic diphosphate + reduced [flavodoxin] [RHEA:43604]
  Cofactors: [4Fe-4S] cluster
  Function: Converts 2C-methyl-D-erythritol 2,4-cyclodiphosphate (ME-2,4cPP) into 1-hydroxy-2-methyl-2-(E)-butenyl 4-diphosphate.
  Evidence for the pathway: by sequence model
Step 6 of 6: 4-hydroxy-3-methylbut-2-enyl diphosphate reductase, gene ispH (APP7_1580), UniProt B3GYK1, EC 1.17.7.4
  isopentenyl diphosphate + 2 oxidized [2Fe-2S]-[ferredoxin] + H2O = (2E)-4-hydroxy-3-methylbut-2-enyl diphosphate + 2 reduced [2Fe-2S]-[ferredoxin] + 2 H(+) [RHEA:24488]
  dimethylallyl diphosphate + 2 oxidized [2Fe-2S]-[ferredoxin] + H2O = (2E)-4-hydroxy-3-methylbut-2-enyl diphosphate + 2 reduced [2Fe-2S]-[ferredoxin] + 2 H(+) [RHEA:24825]
  Cofactors: [4Fe-4S] cluster
  Evidence for the pathway: by sequence model
